Network: TNF-NFKB signaling pathway
KEGG network element N00151, Homo sapiens
Type: Reference

Definition:
TNF -> TNFRSF1A -> (RIPK1+TRADD+TRAF2/5) -> (TAB1/2/3+TAK1) -> IKK -> NFKBIA -> NFKB

Steps:
1) TNF activates TNFRSF1A.
2) TNFRSF1A activates (RIPK1+TRADD+TRAF2/5) (RIPK1+TRADD+(TRAF2, TRAF5)).
3) (RIPK1+TRADD+TRAF2/5) activates (TAB1/2/3+TAK1) ((TAB1, TAB2, TAB3)+MAP3K7).
4) (TAB1/2/3+TAK1) activates IKK (CHUK+IKBKB+IKBKG).
5) IKK acts upstream of NFKBIA.
6) NFKBIA acts upstream of NFKB (NFKB1+RELA).

Genes:
  TNF; tumor necrosis factor (GeneID 7124)
  TNFRSF1A; TNF receptor superfamily member 1A (GeneID 7132)
  RIPK1; receptor interacting serine/threonine kinase 1 (GeneID 8737)
  TRADD; TNFRSF1A associated via death domain (GeneID 8717)
  TRAF2; TNF receptor associated factor 2 (GeneID 7186)
  TRAF5; TNF receptor associated factor 5 (GeneID 7188)
  TAB1; TGF-beta activated kinase 1 (MAP3K7) binding protein 1 (GeneID 10454)
  TAB2; TGF-beta activated kinase 1 (MAP3K7) binding protein 2 (GeneID 23118)
  TAB3; TGF-beta activated kinase 1 (MAP3K7) binding protein 3 (GeneID 257397)
  MAP3K7; mitogen-activated protein kinase kinase kinase 7 (GeneID 6885)
  CHUK; conserved helix-loop-helix ubiquitous kinase (GeneID 1147)
  IKBKB; inhibitor of nuclear factor kappa B kinase subunit beta (GeneID 3551)
  IKBKG; inhibitor of nuclear factor kappa B kinase subunit gamma (GeneID 8517)
  NFKBIA; NFKB inhibitor alpha (GeneID 4792)
  NFKB1; nuclear factor kappa B subunit 1 (GeneID 4790)
  RELA; RELA proto-oncogene, NF-kB subunit (GeneID 5970)

Network maps:
  TNF signaling (nt06516)
  Hepatocellular carcinoma (nt06263)
  TNF signaling (cancer) (nt06223)
  Human T-cell leukemia virus 1 (HTLV-1) (nt06160)
  Human immunodeficiency virus 1 (HIV-1) (nt06161)
  Hepatitis C virus (HCV) (nt06163)
  Human cytomegalovirus (HCMV) (nt06167)
  Kaposi sarcoma-associated herpesvirus (KSHV) (nt06164)
  Epstein-Barr virus (EBV) (nt06165)
  Pathogenic Escherichia coli (nt06180)
  Salmonella (nt06181)
  Shigella (nt06182)

Pathways:
  TNF signaling pathway (hsa04668)
  NF-kappa B signaling pathway (hsa04064)

References:
  Verhelst K et al. Regulation of TNF-induced NF-kappaB activation by different cytoplasmic ubiquitination events. Cytokine Growth Factor Rev 22:277-86 (2011) doi:10.1016/j.cytogfr.2011.11.002
  Naude PJ et al. Tumor necrosis factor receptor cross-talk. FEBS J 278:888-98 (2011) doi:10.1111/j.1742-4658.2011.08017.x
  Skaug B et al. The role of ubiquitin in NF-kappaB regulatory pathways. Annu Rev Biochem 78:769-96 (2009) doi:10.1146/annurev.biochem.78.070907.102750
  Oeckinghaus A et al. Crosstalk in NF-kappaB signaling pathways. Nat Immunol 12:695-708 (2011) doi:10.1038/ni.2065
  Chu WM. Tumor necrosis factor. Cancer Lett 328:222-5 (2013) doi:10.1016/j.canlet.2012.10.014
